Curated chemical-gene interactions, Comparative Toxicogenomics Database (part 1 of 2)
Organism: Rattus norvegicus

The compound results in increased expression of mRNA:
- Abcc2, Apex1, Atm, Atp8b1, Bcl2l1, Bcl2l11, Cyp2b2, Ercc2, Herpud1, Hspb8, Ly6d, Mlh1, Msmo1, Nploc4, Pdyn, Ppargc1a, Stbd1, Tff3, Tnfrsf1a, Ugt2b1 (PMID 29038839)
- Adh4, Ahr, Aldh1a1, Ces2c, Cyp1a1, Cyp1a2, Cyp2b1, Cyp2b15, Cyp3a23-3a1, Ggt1, Gsr, Hsd17b2, Mgst2 (PMID 25182419)
- Cyp17a1 (PMID 16375936)
- Cyp19a1 (PMID 37551828)

The compound results in increased expression of protein:
- Abcb1a, Abcc3, Cyp1a1, Cyp1a2, Cyp2c11, Cyp2c13, Cyp2c55, Cyp3a18, Cyp3a9 (PMID 33150952)
- Cyp17a1 (PMID 16375936)
- Lhb (PMID 12377983)

The compound results in decreased expression of mRNA:
- Odc1, Scgb2a1 (PMID 15519604)
- Cdkn1a (PMID 29038839)
- Igf1 (PMID 16375936)

The compound results in increased activity of protein:
- Cyp1a1, Cyp2b1, Cyp3a23-3a1 (PMID 25182419)
- CYP1A (PMID 15788727)

The compound results in decreased expression of protein:
- Hsd17b10 (PMID 16375936)
- Tshb (PMID 12377983)

The compound binds to protein:
- Ar (PMID 19833195)

The compound affects the expression of mRNA:
- Arnt (PMID 25182419)

The compound results in decreased activity of protein:
- Cyp17a1 (PMID 16375936)

Interactions in context:
- [cyproconazole co-treated with epoxiconazole co-treated with the compound] results in increased expression of ABCB11 mRNA (PMID 29038839)
- [cyproconazole co-treated with epoxiconazole co-treated with the compound] results in increased expression of ABCB1A mRNA (PMID 29038839)
- [cyproconazole co-treated with epoxiconazole co-treated with the compound] results in increased expression of ABCC2 mRNA (PMID 29038839)
- [cyproconazole co-treated with epoxiconazole co-treated with the compound] results in increased expression of ABCC3 mRNA (PMID 29038839)
- [cyproconazole co-treated with epoxiconazole co-treated with the compound] results in increased expression of ACO1 mRNA (PMID 29038839)
- [cyproconazole co-treated with epoxiconazole co-treated with the compound] results in increased expression of ACOT3 mRNA (PMID 29038839)
- [cyproconazole co-treated with epoxiconazole co-treated with the compound] results in increased expression of ACOT9 mRNA (PMID 29038839)
- [Dibutyl Phthalate co-treated with Diethylhexyl Phthalate co-treated with vinclozolin co-treated with the compound co-treated with procymidone co-treated with Linuron co-treated with epoxiconazole co-treated with Dichlorodiphenyl Dichloroethylene] results in decreased expression of ACTN1 mRNA (PMID 25607892)
- the compound binds to and results in increased activity of AHR protein (PMID 14636698)
- [cyproconazole co-treated with epoxiconazole co-treated with the compound] results in increased expression of ALDH1A1 mRNA (PMID 29038839)
- [cyproconazole co-treated with epoxiconazole co-treated with the compound] results in increased expression of APEX1 mRNA (PMID 29038839)
- the compound binds to and results in decreased activity of AR protein (PMID 14687758, 18315717)
- the compound inhibits the reaction [Metribolone binds to AR protein] (PMID 15673607)
- the compound inhibits the reaction [Metribolone results in increased expression of AR mRNA] (PMID 15519604)
- [cyproconazole co-treated with epoxiconazole co-treated with the compound] results in increased expression of ASNS mRNA (PMID 29038839)
- [Dibutyl Phthalate co-treated with Diethylhexyl Phthalate co-treated with vinclozolin co-treated with the compound co-treated with procymidone co-treated with Linuron co-treated with epoxiconazole co-treated with Dichlorodiphenyl Dichloroethylene] results in decreased expression of BACE1 mRNA (PMID 25607892)
- [Dibutyl Phthalate co-treated with Diethylhexyl Phthalate co-treated with vinclozolin co-treated with the compound co-treated with procymidone co-treated with Linuron co-treated with epoxiconazole co-treated with Dichlorodiphenyl Dichloroethylene] results in increased expression of BACE2 mRNA (PMID 25607892)
- [Dibutyl Phthalate co-treated with Diethylhexyl Phthalate co-treated with vinclozolin co-treated with the compound co-treated with procymidone co-treated with Linuron co-treated with epoxiconazole co-treated with Dichlorodiphenyl Dichloroethylene] results in decreased expression of BDNF mRNA (PMID 25607892)
- [Dibutyl Phthalate co-treated with Diethylhexyl Phthalate co-treated with vinclozolin co-treated with the compound co-treated with procymidone co-treated with Linuron co-treated with epoxiconazole co-treated with Dichlorodiphenyl Dichloroethylene] results in increased expression of BSN mRNA (PMID 25607892)
- [Dibutyl Phthalate co-treated with Diethylhexyl Phthalate co-treated with vinclozolin co-treated with the compound co-treated with procymidone co-treated with Linuron co-treated with epoxiconazole co-treated with Dichlorodiphenyl Dichloroethylene] results in increased expression of CACNA1A mRNA (PMID 25607892)
- [Dibutyl Phthalate co-treated with Diethylhexyl Phthalate co-treated with vinclozolin co-treated with the compound co-treated with procymidone co-treated with Linuron co-treated with epoxiconazole co-treated with Dichlorodiphenyl Dichloroethylene] results in increased expression of CACNA1B mRNA (PMID 25607892)
- [Dibutyl Phthalate co-treated with Diethylhexyl Phthalate co-treated with vinclozolin co-treated with the compound co-treated with procymidone co-treated with Linuron co-treated with epoxiconazole co-treated with Dichlorodiphenyl Dichloroethylene] results in increased expression of CACNA1C mRNA (PMID 25607892)
- [Dibutyl Phthalate co-treated with Diethylhexyl Phthalate co-treated with vinclozolin co-treated with the compound co-treated with procymidone co-treated with Linuron co-treated with epoxiconazole co-treated with Dichlorodiphenyl Dichloroethylene] results in increased expression of CACNA1D mRNA (PMID 25607892)
- [Dibutyl Phthalate co-treated with Diethylhexyl Phthalate co-treated with vinclozolin co-treated with the compound co-treated with procymidone co-treated with Linuron co-treated with epoxiconazole co-treated with Dichlorodiphenyl Dichloroethylene] results in increased expression of CACNA1G mRNA (PMID 25607892)
- [Dibutyl Phthalate co-treated with Diethylhexyl Phthalate co-treated with vinclozolin co-treated with the compound co-treated with procymidone co-treated with Linuron co-treated with epoxiconazole co-treated with Dichlorodiphenyl Dichloroethylene] results in decreased expression of CACNA1I mRNA (PMID 25607892)
- [Dibutyl Phthalate co-treated with Diethylhexyl Phthalate co-treated with vinclozolin co-treated with the compound co-treated with procymidone co-treated with Linuron co-treated with epoxiconazole co-treated with Dichlorodiphenyl Dichloroethylene] affects the expression of CACNA2D3 mRNA (PMID 25607892)
- [Dibutyl Phthalate co-treated with Diethylhexyl Phthalate co-treated with vinclozolin co-treated with the compound co-treated with procymidone co-treated with Linuron co-treated with epoxiconazole co-treated with Dichlorodiphenyl Dichloroethylene] results in increased expression of CACNB1 mRNA (PMID 25607892)
- [Dibutyl Phthalate co-treated with Diethylhexyl Phthalate co-treated with vinclozolin co-treated with the compound co-treated with procymidone co-treated with Linuron co-treated with epoxiconazole co-treated with Dichlorodiphenyl Dichloroethylene] results in increased expression of CACNB3 mRNA (PMID 25607892)
- [Dibutyl Phthalate co-treated with Diethylhexyl Phthalate co-treated with vinclozolin co-treated with the compound co-treated with procymidone co-treated with Linuron co-treated with epoxiconazole co-treated with Dichlorodiphenyl Dichloroethylene] results in decreased expression of CACNG2 mRNA (PMID 25607892)
- [Dibutyl Phthalate co-treated with Diethylhexyl Phthalate co-treated with vinclozolin co-treated with the compound co-treated with procymidone co-treated with Linuron co-treated with epoxiconazole co-treated with Dichlorodiphenyl Dichloroethylene] results in decreased expression of CACNG6 mRNA (PMID 25607892)
- [Dibutyl Phthalate co-treated with Diethylhexyl Phthalate co-treated with vinclozolin co-treated with the compound co-treated with procymidone co-treated with Linuron co-treated with epoxiconazole co-treated with Dichlorodiphenyl Dichloroethylene] results in increased expression of CACNG7 mRNA (PMID 25607892)
- [Dibutyl Phthalate co-treated with Diethylhexyl Phthalate co-treated with vinclozolin co-treated with the compound co-treated with procymidone co-treated with Linuron co-treated with epoxiconazole co-treated with Dichlorodiphenyl Dichloroethylene] results in decreased expression of CADM1 mRNA (PMID 25607892)
- [Dibutyl Phthalate co-treated with Diethylhexyl Phthalate co-treated with vinclozolin co-treated with the compound co-treated with procymidone co-treated with Linuron co-treated with epoxiconazole co-treated with Dichlorodiphenyl Dichloroethylene] results in increased expression of CAMK2B mRNA (PMID 25607892)
- [Dibutyl Phthalate co-treated with Diethylhexyl Phthalate co-treated with vinclozolin co-treated with the compound co-treated with procymidone co-treated with Linuron co-treated with epoxiconazole co-treated with Dichlorodiphenyl Dichloroethylene] affects the expression of CAMK2G mRNA (PMID 25607892)
- [cyproconazole co-treated with epoxiconazole co-treated with the compound] results in increased expression of CD36 mRNA (PMID 29038839)
- [Dibutyl Phthalate co-treated with Diethylhexyl Phthalate co-treated with vinclozolin co-treated with the compound co-treated with procymidone co-treated with Linuron co-treated with epoxiconazole co-treated with Dichlorodiphenyl Dichloroethylene] results in decreased expression of CD44 mRNA (PMID 25607892)
- [Dibutyl Phthalate co-treated with Diethylhexyl Phthalate co-treated with vinclozolin co-treated with the compound co-treated with procymidone co-treated with Linuron co-treated with epoxiconazole co-treated with Dichlorodiphenyl Dichloroethylene] results in increased expression of CD81 mRNA (PMID 25607892)
- [cyproconazole co-treated with epoxiconazole co-treated with the compound] results in decreased expression of CDKN1A mRNA (PMID 29038839)
- [cyproconazole co-treated with epoxiconazole co-treated with the compound] results in increased expression of CES2C mRNA (PMID 29038839)
- [Dibutyl Phthalate co-treated with Diethylhexyl Phthalate co-treated with vinclozolin co-treated with the compound co-treated with procymidone co-treated with Linuron co-treated with epoxiconazole co-treated with Dichlorodiphenyl Dichloroethylene] results in increased expression of CHGA mRNA (PMID 25607892)
- [cyproconazole co-treated with epoxiconazole co-treated with the compound] results in increased expression of CPT2 mRNA (PMID 29038839)
- [cyproconazole co-treated with epoxiconazole co-treated with the compound] results in decreased expression of CYP11B1 mRNA (PMID 28454766)
- [the compound results in decreased activity of CYP17A1 protein] which results in decreased chemical synthesis of Testosterone (PMID 17234647, 17369198)
- [Dibutyl Phthalate co-treated with Diethylhexyl Phthalate co-treated with vinclozolin co-treated with the compound co-treated with procymidone co-treated with Linuron co-treated with epoxiconazole co-treated with Dichlorodiphenyl Dichloroethylene] results in decreased expression of CYP19A1 mRNA (PMID 25607892)
- [the compound co-treated with epoxiconazole co-treated with cyproconazole] results in increased activity of CYP1A1 protein (PMID 29038839)
- [the compound co-treated with epoxiconazole co-treated with cyproconazole] results in increased expression of CYP1A1 mRNA (PMID 29038839)
- [the compound co-treated with epoxiconazole co-treated with cyproconazole] results in increased activity of CYP2B1 protein (PMID 29038839)
- [the compound co-treated with epoxiconazole co-treated with cyproconazole] results in increased expression of CYP2B1 mRNA (PMID 29038839)
- [cyproconazole co-treated with epoxiconazole co-treated with the compound] results in increased expression of CYP2B2 mRNA (PMID 29038839)
- [cyproconazole co-treated with epoxiconazole co-treated with the compound] results in increased expression of CYP3A2 mRNA (PMID 29038839)
- [the compound co-treated with cyproconazole co-treated with epoxiconazole] results in increased expression of CYP3A23-3A1 mRNA (PMID 29038839)
- [the compound co-treated with epoxiconazole co-treated with cyproconazole] results in increased activity of CYP3A23-3A1 protein (PMID 29038839)
- [Dibutyl Phthalate co-treated with Diethylhexyl Phthalate co-treated with vinclozolin co-treated with the compound co-treated with procymidone co-treated with Linuron co-treated with epoxiconazole co-treated with Dichlorodiphenyl Dichloroethylene] results in decreased expression of DCC mRNA (PMID 25607892)
- [Dibutyl Phthalate co-treated with Diethylhexyl Phthalate co-treated with vinclozolin co-treated with the compound co-treated with procymidone co-treated with Linuron co-treated with epoxiconazole co-treated with Dichlorodiphenyl Dichloroethylene] results in decreased expression of DLG1 mRNA (PMID 25607892)
- [Dibutyl Phthalate co-treated with Diethylhexyl Phthalate co-treated with vinclozolin co-treated with the compound co-treated with procymidone co-treated with Linuron co-treated with epoxiconazole co-treated with Dichlorodiphenyl Dichloroethylene] affects the expression of DLG4 mRNA (PMID 25607892)
- [Dibutyl Phthalate co-treated with Diethylhexyl Phthalate co-treated with vinclozolin co-treated with the compound co-treated with procymidone co-treated with Linuron co-treated with epoxiconazole co-treated with Dichlorodiphenyl Dichloroethylene] results in increased expression of DLG4 mRNA (PMID 25607892)
- [Dibutyl Phthalate co-treated with Diethylhexyl Phthalate co-treated with vinclozolin co-treated with the compound co-treated with procymidone co-treated with Linuron co-treated with epoxiconazole co-treated with Dichlorodiphenyl Dichloroethylene] results in increased expression of DLGAP3 mRNA (PMID 25607892)
- [Dibutyl Phthalate co-treated with Diethylhexyl Phthalate co-treated with vinclozolin co-treated with the compound co-treated with procymidone co-treated with Linuron co-treated with epoxiconazole co-treated with Dichlorodiphenyl Dichloroethylene] results in increased expression of DLGAP4 mRNA (PMID 25607892)
- [Dibutyl Phthalate co-treated with Diethylhexyl Phthalate co-treated with vinclozolin co-treated with the compound co-treated with procymidone co-treated with Linuron co-treated with epoxiconazole co-treated with Dichlorodiphenyl Dichloroethylene] results in increased expression of DOC2A mRNA (PMID 25607892)
- [Dibutyl Phthalate co-treated with Diethylhexyl Phthalate co-treated with vinclozolin co-treated with the compound co-treated with procymidone co-treated with Linuron co-treated with epoxiconazole co-treated with Dichlorodiphenyl Dichloroethylene] results in decreased expression of DPP10 mRNA (PMID 25607892)
- [Dibutyl Phthalate co-treated with Diethylhexyl Phthalate co-treated with vinclozolin co-treated with the compound co-treated with procymidone co-treated with Linuron co-treated with epoxiconazole co-treated with Dichlorodiphenyl Dichloroethylene] results in increased expression of DPP6 mRNA (PMID 25607892)
- [Dibutyl Phthalate co-treated with Diethylhexyl Phthalate co-treated with vinclozolin co-treated with the compound co-treated with procymidone co-treated with Linuron co-treated with epoxiconazole co-treated with Dichlorodiphenyl Dichloroethylene] results in decreased expression of DPYD mRNA (PMID 25607892)
- [Dibutyl Phthalate co-treated with Diethylhexyl Phthalate co-treated with vinclozolin co-treated with the compound co-treated with procymidone co-treated with Linuron co-treated with epoxiconazole co-treated with Dichlorodiphenyl Dichloroethylene] results in decreased expression of EGF mRNA (PMID 25607892)
- [Dibutyl Phthalate co-treated with Diethylhexyl Phthalate co-treated with vinclozolin co-treated with the compound co-treated with procymidone co-treated with Linuron co-treated with epoxiconazole co-treated with Dichlorodiphenyl Dichloroethylene] results in decreased expression of EGFR mRNA (PMID 25607892)
- [cyproconazole co-treated with epoxiconazole co-treated with the compound] results in increased expression of EHHADH mRNA (PMID 29038839)
- [cyproconazole co-treated with epoxiconazole co-treated with the compound] results in increased expression of EIF2AK3 mRNA (PMID 29038839)
- [cyproconazole co-treated with epoxiconazole co-treated with the compound] results in increased expression of EP300 mRNA (PMID 29038839)
- [Dibutyl Phthalate co-treated with Diethylhexyl Phthalate co-treated with vinclozolin co-treated with the compound co-treated with procymidone co-treated with Linuron co-treated with epoxiconazole co-treated with Dichlorodiphenyl Dichloroethylene] results in increased expression of ERBB2 mRNA (PMID 25607892)
- [Dibutyl Phthalate co-treated with Diethylhexyl Phthalate co-treated with vinclozolin co-treated with the compound co-treated with procymidone co-treated with Linuron co-treated with epoxiconazole co-treated with Dichlorodiphenyl Dichloroethylene] results in decreased expression of ERBB3 mRNA (PMID 25607892)
- [Dibutyl Phthalate co-treated with Diethylhexyl Phthalate co-treated with vinclozolin co-treated with the compound co-treated with procymidone co-treated with Linuron co-treated with epoxiconazole co-treated with Dichlorodiphenyl Dichloroethylene] results in decreased expression of ERBB4 mRNA (PMID 25607892)
- [Dibutyl Phthalate co-treated with Diethylhexyl Phthalate co-treated with vinclozolin co-treated with the compound co-treated with procymidone co-treated with Linuron co-treated with epoxiconazole co-treated with Dichlorodiphenyl Dichloroethylene] results in increased expression of ERBB4 mRNA (PMID 25607892)
- [cyproconazole co-treated with epoxiconazole co-treated with the compound] results in increased expression of ERCC1 mRNA (PMID 29038839)
- [cyproconazole co-treated with epoxiconazole co-treated with the compound] results in increased expression of FAS mRNA (PMID 29038839)
- [Dibutyl Phthalate co-treated with Diethylhexyl Phthalate co-treated with vinclozolin co-treated with the compound co-treated with procymidone co-treated with Linuron co-treated with epoxiconazole co-treated with Dichlorodiphenyl Dichloroethylene] results in increased expression of FMR1 mRNA (PMID 25607892)
- [Dibutyl Phthalate co-treated with Diethylhexyl Phthalate co-treated with vinclozolin co-treated with the compound co-treated with procymidone co-treated with Linuron co-treated with epoxiconazole co-treated with Dichlorodiphenyl Dichloroethylene] results in increased expression of FYN mRNA (PMID 25607892)

Compound: prochloraz (MeSH C045362)
